delta-lactone
=============

SwissLipids class SLM:000782250.
Parent class: lactones
ChEBI: CHEBI:18946
Lipid structures in the class: 1